One subsystem of iE2348C_1286, a genome-scale metabolic model of Escherichia coli O127:H6 str. E2348/69: 320 reactions and 222 genes (part 3 of 3).

213. Phosphatidylethanolamine transport via ABC system (n-C16:1, periplasm)
   ATP [cytosol] + H2O [cytosol] + Phosphatidylethanolamine (dihexadec-9enoyl, n-C16:1) [cytosol] -> ADP [cytosol] + H+ [cytosol] + Phosphatidylethanolamine (dihexadec-9enoyl, n-C16:1) [periplasm] + Phosphate [cytosol]
   Genes: E2348C_RS04820
   MetaNetX MNXR102445

214. L-Lyxose transport via proton symport (periplasm)
   H+ [periplasm] + L-Lyxose [periplasm] -> H+ [cytosol] + L-Lyxose [cytosol]
   Genes: E2348C_RS22630
   MetaNetX MNXR101271

215. Propanal transport via channel (periplasm)
   Propanal [cytosol] <-> Propanal [periplasm]
   MetaNetX MNXR103071

216. Phosphatidylglycerophosphate transport via ABC system (n-C18:1, periplasm)
   ATP [cytosol] + H2O [cytosol] + Phosphatidylglycerophosphate (dioctadec-11-enoyl, n-C18:1) [cytosol] -> ADP [cytosol] + H+ [cytosol] + Phosphatidylglycerophosphate (dioctadec-11-enoyl, n-C18:1) [periplasm] + Phosphate [cytosol]
   Genes: E2348C_RS04820
   MetaNetX MNXR102558

217. Na+/Propionate symporter (periplasm)
   Sodium [periplasm] + Propionate (n-C3:0) [periplasm] -> Sodium [cytosol] + Propionate (n-C3:0) [cytosol]
   Genes: E2348C_RS05650
   MetaNetX MNXR103093

218. L-Prolinylglycine (Pro-Gly) transport via ABC system (periplasm)
   ATP [cytosol] + H2O [cytosol] + L-Prolinylglycine [periplasm] -> ADP [cytosol] + H+ [cytosol] + Phosphate [cytosol] + L-Prolinylglycine [cytosol]
   Genes: E2348C_RS20355 and E2348C_RS20345 and E2348C_RS20340 and E2348C_RS20335 and E2348C_RS20330
   MetaNetX MNXR103190

219. L-proline transport via ABC system (periplasm)
   ATP [cytosol] + H2O [cytosol] + L-Proline [periplasm] -> ADP [cytosol] + H+ [cytosol] + Phosphate [cytosol] + L-Proline [cytosol]
   Genes: E2348C_RS15760 and E2348C_RS15765 and E2348C_RS15770
   Rhea 29816, 29817; MetaNetX MNXR103210

220. L-proline reversible transport via proton symport (periplasm)
   H+ [periplasm] + L-Proline [periplasm] <-> H+ [cytosol] + L-Proline [cytosol]
   Genes: E2348C_RS23880
   Rhea 28963, 28964; MetaNetX MNXR103211

221. Pyridoxamine import
   Pyridoxamine [periplasm] -> Pyridoxamine [cytosol]
   Rhea 28468, 28467; MetaNetX MNXR103358

222. Pantothenate sodium symporter (periplasm)
   Sodium [periplasm] + (R)-Pantothenate [periplasm] -> Sodium [cytosol] + (R)-Pantothenate [cytosol]
   Genes: E2348C_RS18925
   Rhea 29927, 29930; MetaNetX MNXR103054

223. Na+/Proline-L symporter (periplasm)
   Sodium [periplasm] + L-Proline [periplasm] -> Sodium [cytosol] + L-Proline [cytosol]
   Genes: E2348C_RS05650
   Rhea 28968, 28969; MetaNetX MNXR103197

224. 3-phenylpropionate transport via proton symport, reversible (periplasm)
   H+ [periplasm] + Phenylpropanoate [periplasm] <-> H+ [cytosol] + Phenylpropanoate [cytosol]
   Genes: E2348C_RS15100
   MetaNetX MNXR103135

225. D-ribose transport via ABC system (periplasm), EC 3.6.3.17
   ATP [cytosol] + H2O [cytosol] + D-Ribose [periplasm] -> ADP [cytosol] + H+ [cytosol] + Phosphate [cytosol] + D-Ribose [cytosol]
   Genes: (E2348C_RS24530 and E2348C_RS24515 and E2348C_RS24520 and E2348C_RS24525) or (E2348C_RS21750 and E2348C_RS21760 and E2348C_RS21755 and E2348C_RS21745) or (E2348C_RS23765 and E2348C_RS23770 and E2348C_RS23760)
   Rhea 29904, 29905; MetaNetX MNXR104034

226. Pyridoxine import
   Pyridoxine [periplasm] -> Pyridoxine [cytosol]
   Rhea 28472, 28470; MetaNetX MNXR103364

227. Putrescine transport in via proton symport
   H+ [periplasm] + Putrescine [periplasm] -> H+ [cytosol] + Putrescine [cytosol]
   Genes: puuP or E2348C_RS03080
   Rhea 28891, 28892; MetaNetX MNXR103340

228. Putrescine/ornithine antiporter (periplasm)
   Ornithine [cytosol] + Putrescine [periplasm] <-> Ornithine [periplasm] + Putrescine [cytosol]
   Genes: E2348C_RS03080
   Rhea 28828, 28830; MetaNetX MNXR103336

229. Arginine/ornithine antiporter (periplasm)
   L-Arginine [periplasm] + Ornithine [cytosol] <-> L-Arginine [cytosol] + Ornithine [periplasm]
   Genes: E2348C_RS09045
   Rhea 34994, 34993; MetaNetX MNXR95946

230. L-arginine transport out via proton antiport (cytoplasm to periplasm)
   L-Arginine [cytosol] + H+ [periplasm] -> L-Arginine [periplasm] + H+ [cytosol]
   Genes: E2348C_RS17005
   MetaNetX MNXR95954

231. L-arginine transport via ABC system (periplasm), EC 3.6.3.21
   L-Arginine [periplasm] + ATP [cytosol] + H2O [cytosol] -> ADP [cytosol] + L-Arginine [cytosol] + H+ [cytosol] + Phosphate [cytosol]
   Genes: (E2348C_RS13125 and E2348C_RS13110 and E2348C_RS13105 and E2348C_RS13115) or (E2348C_RS04575 and E2348C_RS04560 and artM [E2348C_RS04565] and E2348C_RS04580 and E2348C_RS04570)
   Rhea 29880, 29882; MetaNetX MNXR95952

232. Arginine/agmatine antiport (periplasm)
   Agmatine [cytosol] + L-Arginine [periplasm] <-> Agmatine [periplasm] + L-Arginine [cytosol]
   Genes: E2348C_RS23905
   Rhea 29654, 29653; MetaNetX MNXR95938

233. Ornithine transport via ABC system (periplasm), EC 3.6.3.21
   ATP [cytosol] + H2O [cytosol] + Ornithine [periplasm] -> ADP [cytosol] + H+ [cytosol] + Ornithine [cytosol] + Phosphate [cytosol]
   Genes: E2348C_RS13125 and E2348C_RS13110 and E2348C_RS13105 and E2348C_RS13115
   Rhea 29883, 29885; MetaNetX MNXR102222

234. Pyridoxal import
   Pyridoxal [periplasm] -> Pyridoxal [cytosol]
   Rhea 28462, 28465; MetaNetX MNXR103370

235. L-rhamnose transport via proton symport (periplasm)
   H+ [periplasm] + L-Rhamnose [periplasm] -> H+ [cytosol] + L-Rhamnose [cytosol]
   Genes: E2348C_RS22630
   Rhea 29949, 29950; MetaNetX MNXR104041

236. Quinate transport (periplasm)
   Quinate [periplasm] <-> Quinate [cytosol]
   Rhea 35197, 35195; MetaNetX MNXR103397

237. Putrescine transport via ABC system (periplasm), EC 3.6.3.31
   ATP [cytosol] + H2O [cytosol] + Putrescine [periplasm] -> ADP [cytosol] + H+ [cytosol] + Phosphate [cytosol] + Putrescine [cytosol]
   Genes: (E2348C_RS04530 and potG [E2348C_RS04535] and E2348C_RS04540 and E2348C_RS04545) or (E2348C_RS06740 and E2348C_RS06735 and E2348C_RS06475 and E2348C_RS06470) or (E2348C_RS08430 and E2348C_RS08435 and E2348C_RS08440 and E2348C_RS08445)
   Rhea 29998, 29996; MetaNetX MNXR103338

238. L-phenylalanine reversible transport via proton symport (periplasm)
   H+ [periplasm] + L-Phenylalanine [periplasm] <-> H+ [cytosol] + L-Phenylalanine [cytosol]
   Genes: E2348C_RS08585 or E2348C_RS00595 or E2348C_RS02505
   Rhea 28926, 28923; MetaNetX MNXR102635

239. Sulfoacetate transport via ABC system (periplasm)
   ATP [cytosol] + H2O [cytosol] + Sulfoacetate [periplasm] -> ADP [cytosol] + H+ [cytosol] + Phosphate [cytosol] + Sulfoacetate [cytosol]
   Genes: E2348C_RS04935 and E2348C_RS04920 and ssuC [E2348C_RS04925]
   MetaNetX MNXR104645

240. Protoheme transport via ABC system (periplasm), EC 3.6.3.41
   ATP [cytosol] + H2O [cytosol] + Protoheme [cytosol] -> ADP [cytosol] + H+ [cytosol] + Protoheme [periplasm] + Phosphate [cytosol]
   Genes: E2348C_RS12575 and E2348C_RS12570 and E2348C_RS12565 and E2348C_RS12560 and E2348C_RS12555
   Rhea 19261, 19262; MetaNetX MNXR102624

241. Sucrose transport via PEP:Pyr  (periplasm)
   Phosphoenolpyruvate [cytosol] + Sucrose [periplasm] -> Pyruvate [cytosol] + Sucrose 6-phosphate [cytosol]
   Genes: E2348C_RS13975 and E2348C_RS14035 and E2348C_RS13965 and E2348C_RS13970
   MetaNetX MNXR104643

242. Taurine transport via ABC system (periplasm), EC 3.6.3.36
   ATP [cytosol] + H2O [cytosol] + Taurine [periplasm] -> ADP [cytosol] + H+ [cytosol] + Phosphate [cytosol] + Taurine [cytosol]
   Genes: E2348C_RS01605 and tauB [E2348C_RS01610] and E2348C_RS01615
   Rhea 14614, 14615; MetaNetX MNXR104732

243. Thymidine transport in via proton symport (periplasm)
   H+ [periplasm] + Thymidine [periplasm] -> H+ [cytosol] + Thymidine [cytosol]
   Genes: E2348C_RS13850 or E2348C_RS17245
   Rhea 29957, 29958; MetaNetX MNXR104818

244. Thymidine transport in via proton symport (periplasm)
   H+ [periplasm] + Thymidine [periplasm] <-> H+ [cytosol] + Thymidine [cytosol]
   Genes: E2348C_RS13915
   Rhea 29957, 29958; MetaNetX MNXR104818

245. Thymine transport out via proton antiport (periplasm)
   H+ [periplasm] + Thymine [cytosol] -> H+ [cytosol] + Thymine [periplasm]
   MetaNetX MNXR104854

246. L-serine reversible transport via proton symport (periplasm)
   H+ [periplasm] + L-Serine [periplasm] <-> H+ [cytosol] + L-Serine [cytosol]
   Genes: E2348C_RS16430 or E2348C_RS18280
   Rhea 28888, 28887; MetaNetX MNXR104352

247. D-tartrate transport via proton symport (3 H) (periplasm)
   3 H+ [periplasm] + D-tartrate [periplasm] -> 3 H+ [cytosol] + D-tartrate [cytosol]
   Genes: E2348C_RS23945
   MetaNetX MNXR104725

248. Thiol:disulfide reductase (DsbC)
   Protein disulfide isomerase II (oxidized) [periplasm] + Fused thiol:disulfide interchange protein (reduced) [cytosol] -> Protein disulfide isomerase II (reduced) [periplasm] + Fused thiol:disulfide interchange protein (oxidized) [cytosol]
   Genes: E2348C_RS16880 and E2348C_RS24025
   MetaNetX MNXR104764

249. L-serine via sodium symport (periplasm)
   Sodium [periplasm] + L-Serine [periplasm] -> Sodium [cytosol] + L-Serine [cytosol]
   Genes: E2348C_RS18155
   Rhea 29576, 29577; MetaNetX MNXR104346

250. Thiol:disulfide reductase (DsbG)
   Fused thiol:disulfide interchange protein (reduced) [cytosol] + Periplasmic disulfide isomerase/thiol-disulphide oxidase (oxidized) [periplasm] -> Fused thiol:disulfide interchange protein (oxidized) [cytosol] + Periplasmic disulfide isomerase/thiol-disulphide oxidase (reduced) [periplasm]
   Genes: E2348C_RS24025 and E2348C_RS02665
   MetaNetX MNXR104765

251. Shikimate transport in via proton symport (periplasm)
   H+ [periplasm] + Shikimate [periplasm] -> H+ [cytosol] + Shikimate [cytosol]
   Genes: E2348C_RS11200
   Rhea 28973, 28972; MetaNetX MNXR104393

252. Thiamine transport via ABC system (periplasm)
   ATP [cytosol] + H2O [cytosol] + Thiamin [periplasm] -> ADP [cytosol] + H+ [cytosol] + Phosphate [cytosol] + Thiamin [cytosol]
   Genes: E2348C_RS00380 and thiP [E2348C_RS00375] and thiQ [E2348C_RS00370]
   MetaNetX MNXR138862

253. Uridine transport in via proton symport (periplasm)
   H+ [periplasm] + Uridine [periplasm] -> H+ [cytosol] + Uridine [cytosol]
   Genes: E2348C_RS13850 or E2348C_RS17245
   Rhea 29953, 29954; MetaNetX MNXR105166

254. Uridine transport in via proton symport (periplasm)
   H+ [periplasm] + Uridine [periplasm] <-> H+ [cytosol] + Uridine [cytosol]
   Genes: E2348C_RS13915
   Rhea 29953, 29954; MetaNetX MNXR105166

255. Urea transport via facilitate diffusion (periplasm)
   Urea [periplasm] <-> Urea [cytosol]
   Genes: E2348C_RS22730
   Rhea 32802, 32799; MetaNetX MNXR105156

256. Trehalose transport via PEP:Pyr PTS (periplasm), EC 2.7.1.69
   Phosphoenolpyruvate [cytosol] + Trehalose [periplasm] -> Pyruvate [cytosol] + Alpha,alpha'-Trehalose 6-phosphate [cytosol]
   Genes: E2348C_RS13975 and E2348C_RS13965 and E2348C_RS13970 and E2348C_RS24580
   MetaNetX MNXR104931

257. L-tyrosine reversible transport via proton symport (periplasm)
   H+ [periplasm] + L-Tyrosine [periplasm] <-> H+ [cytosol] + L-Tyrosine [cytosol]
   Genes: E2348C_RS08585 or E2348C_RS10845 or E2348C_RS00595 or E2348C_RS02505
   Rhea 28876, 28875; MetaNetX MNXR105003

258. L-tryptophan reversible transport via proton symport (periplasm)
   H+ [periplasm] + L-Tryptophan [periplasm] <-> H+ [cytosol] + L-Tryptophan [cytosol]
   Genes: E2348C_RS18465 or E2348C_RS21550 or E2348C_RS08585 or E2348C_RS00595
   Rhea 28882, 28881; MetaNetX MNXR104950

259. Xanthine reversible transport (periplasm)
   Xanthine [periplasm] <-> Xanthine [cytosol]
   MetaNetX MNXR105226

260. Uracil transport in via proton symport (periplasm)
   H+ [periplasm] + Uracil [periplasm] -> H+ [cytosol] + Uracil [cytosol]
   Genes: E2348C_RS14585
   Rhea 29242, 29239; MetaNetX MNXR105148

261. Uracil transport in via proton symport (periplasm)
   H+ [periplasm] + Uracil [periplasm] <-> H+ [cytosol] + Uracil [cytosol]
   Genes: E2348C_RS05600
   Rhea 29242, 29239; MetaNetX MNXR105148

262. Xanthosine transport via proton symport (periplasm)
   H+ [periplasm] + Xanthosine [periplasm] <-> H+ [cytosol] + Xanthosine [cytosol]
   Genes: E2348C_RS13915
   Rhea 28940, 28942; MetaNetX MNXR105246

263. L-valine transport via ABC system (periplasm)
   ATP [cytosol] + H2O [cytosol] + L-Valine [periplasm] -> ADP [cytosol] + H+ [cytosol] + Phosphate [cytosol] + L-Valine [cytosol]
   Genes: livF [E2348C_RS19825] and E2348C_RS19830 and E2348C_RS19840 and E2348C_RS19860 and E2348C_RS19835
   Rhea 29805, 29803; MetaNetX MNXR105187

264. L-valine reversible transport via proton symport (periplasm)
   H+ [periplasm] + L-Valine [periplasm] <-> H+ [cytosol] + L-Valine [cytosol]
   Genes: E2348C_RS01770 or (E2348C_RS15785 and E2348C_RS15780)
   MetaNetX MNXR105188

265. 1-deoxy-d-xyluose transport
   1-deoxy-D-xylulose [periplasm] + H+ [periplasm] -> 1-deoxy-D-xylulose [cytosol] + H+ [cytosol]
   MetaNetX MNXR97834

266. 4-hydroxy-L-threonine transport
   4-Hydroxy-L-threonine [periplasm] + H+ [periplasm] <-> 4-Hydroxy-L-threonine [cytosol] + H+ [cytosol]
   Genes: E2348C_RS18280
   MetaNetX MNXR95026

267. Xanthine transport in via proton symport (periplasm)
   H+ [periplasm] + Xanthine [periplasm] -> H+ [cytosol] + Xanthine [cytosol]
   Genes: E2348C_RS21005 or E2348C_RS16820
   Rhea 29663, 29665; MetaNetX MNXR105227

268. D-xylose transport via ABC system (periplasm)
   ATP [cytosol] + H2O [cytosol] + D-Xylose [periplasm] -> ADP [cytosol] + H+ [cytosol] + Phosphate [cytosol] + D-Xylose [cytosol]
   Genes: E2348C_RS20495 and E2348C_RS20500 and E2348C_RS20505
   Rhea 29902, 29900; MetaNetX MNXR105268

269. N-Acetyl-D-galactosamine transport via PEP:Pyr PTS  (periplasm)
   N-Acetyl-D-galactosamine [periplasm] + Phosphoenolpyruvate [cytosol] -> N Acetyl D galactosamine 6 phosphate [cytosol] + Pyruvate [cytosol]
   Genes: E2348C_RS18340 and E2348C_RS18345 and E2348C_RS18350 and E2348C_RS18355 and E2348C_RS18360
   MetaNetX MNXR95243

270. L-xylulose transport in via proton symport (periplasm)
   H+ [periplasm] + L-Xylulose [periplasm] -> H+ [cytosol] + L-Xylulose [cytosol]
   Genes: E2348C_RS20560 and E2348C_RS20565 and E2348C_RS20570
   MetaNetX MNXR138930

271. Maltose transport via ABC system (periplasm), EC 3.6.3.19
   ATP [cytosol] + H2O [cytosol] + Maltose [periplasm] -> ADP [cytosol] + H+ [cytosol] + Maltose [cytosol] + Phosphate [cytosol]
   Genes: E2348C_RS23420 and malF [E2348C_RS23415] and malG [E2348C_RS23410] and E2348C_RS23430
   Rhea 22134, 22135; MetaNetX MNXR101362

272. 2-Acyl-sn-glycero-3-phosphoethanolamine (n-C16:1) transporter via facilitated diffusion (periplasm)
   2-Acyl-sn-glycero-3-phosphoethanolamine (n-C16:1) [periplasm] -> 2-Acyl-sn-glycero-3-phosphoethanolamine (n-C16:1) [cytosol]
   Genes: E2348C_RS16660
   MetaNetX MNXR94754

273. 2-Acyl-sn-glycero-3-phosphoethanolamine (n-C18:0) transporter via facilitated diffusion (periplasm)
   2-Acyl-sn-glycero-3-phosphoethanolamine (n-C18:0) [periplasm] -> 2-Acyl-sn-glycero-3-phosphoethanolamine (n-C18:0) [cytosol]
   Genes: E2348C_RS16660
   MetaNetX MNXR94755

274. 2-Acyl-sn-glycero-3-phosphoethanolamine (n-C18:1) transporter via facilitated diffusion (periplasm)
   2-Acyl-sn-glycero-3-phosphoethanolamine (n-C18:1) [periplasm] -> 2-Acyl-sn-glycero-3-phosphoethanolamine (n-C18:1) [cytosol]
   Genes: E2348C_RS16660
   MetaNetX MNXR94756

275. 2-Acyl-sn-glycero-3-phosphoglycerol (n-C12:0) transporter via facilitated diffusion (periplasm)
   2-Acyl-sn-glycero-3-phosphoglycerol (n-C12:0) [periplasm] -> 2-Acyl-sn-glycero-3-phosphoglycerol (n-C12:0) [cytosol]
   Genes: E2348C_RS16660
   MetaNetX MNXR94764

276. 2-Acyl-sn-glycero-3-phosphoglycerol (n-C14:0) transporter via facilitated diffusion (periplasm)
   2-Acyl-sn-glycero-3-phosphoglycerol (n-C14:0) [periplasm] -> 2-Acyl-sn-glycero-3-phosphoglycerol (n-C14:0) [cytosol]
   Genes: E2348C_RS16660
   MetaNetX MNXR94765

277. 2-Acyl-sn-glycero-3-phosphoglycerol (n-C14:1) transporter via facilitated diffusion (periplasm)
   2-Acyl-sn-glycero-3-phosphoglycerol (n-C14:1) [periplasm] -> 2-Acyl-sn-glycero-3-phosphoglycerol (n-C14:1) [cytosol]
   Genes: E2348C_RS16660
   MetaNetX MNXR94766

278. 2-Acyl-sn-glycero-3-phosphoglycerol (n-C16:0) transporter via facilitated diffusion (periplasm)
   2-Acyl-sn-glycero-3-phosphoglycerol (n-C16:0) [periplasm] -> 2-Acyl-sn-glycero-3-phosphoglycerol (n-C16:0) [cytosol]
   Genes: E2348C_RS16660
   MetaNetX MNXR94767

279. 2-Acyl-sn-glycero-3-phosphoglycerol (n-C16:1) transporter via facilitated diffusion (periplasm)
   2-Acyl-sn-glycero-3-phosphoglycerol (n-C16:1) [periplasm] -> 2-Acyl-sn-glycero-3-phosphoglycerol (n-C16:1) [cytosol]
   Genes: E2348C_RS16660
   MetaNetX MNXR94768

280. 2-Acyl-sn-glycero-3-phosphoglycerol (n-C18:0) transporter via facilitated diffusion (periplasm)
   2-Acyl-sn-glycero-3-phosphoglycerol (n-C18:0) [periplasm] -> 2-Acyl-sn-glycero-3-phosphoglycerol (n-C18:0) [cytosol]
   Genes: E2348C_RS16660
   MetaNetX MNXR94769

281. 2-Acyl-sn-glycero-3-phosphoglycerol (n-C18:1) transporter via facilitated diffusion (periplasm)
   2-Acyl-sn-glycero-3-phosphoglycerol (n-C18:1) [periplasm] -> 2-Acyl-sn-glycero-3-phosphoglycerol (n-C18:1) [cytosol]
   Genes: E2348C_RS16660
   MetaNetX MNXR94770

282. L-arabinose transport via proton antiport (periplasm)
   L-Arabinose [cytosol] + H+ [periplasm] -> L-Arabinose [periplasm] + H+ [cytosol]
   Genes: E2348C_RS08835
   MetaNetX MNXR95937

283. L-arabinose transport via proton symport (periplasm)
   L-Arabinose [periplasm] + H+ [periplasm] <-> L-Arabinose [cytosol] + H+ [cytosol]
   Genes: E2348C_RS16690
   MetaNetX MNXR95936

284. Citrate transport out via proton antiport (periplasm)
   Citrate [cytosol] + H+ [periplasm] -> Citrate [periplasm] + H+ [cytosol]
   MetaNetX MNXR96747

285. Citrate transport via succinate antiport (periplasm)
   Citrate [periplasm] + Succinate [cytosol] -> Citrate [cytosol] + Succinate [periplasm]
   Genes: E2348C_RS02695
   Rhea 28837, 28836; MetaNetX MNXR96752

286. Succinate transport via proton symport (2 H) (periplasm)
   2 H+ [periplasm] + Succinate [periplasm] -> 2 H+ [cytosol] + Succinate [cytosol]
   Genes: E2348C_RS20235
   Rhea 29305, 29306; MetaNetX MNXR104620

287. Succinate:fumarate antiporter (periplasm)
   Fumarate [periplasm] + Succinate [cytosol] -> Fumarate [cytosol] + Succinate [periplasm]
   Genes: E2348C_RS23945 or E2348C_RS02740 or E2348C_RS24035
   Rhea 29326, 29324; MetaNetX MNXR104633 Closed in the default model.

288. Succintate transport via proton symport (3 H) (periplasm)
   3 H+ [periplasm] + Succinate [periplasm] -> 3 H+ [cytosol] + Succinate [cytosol]
   Genes: E2348C_RS23945 or E2348C_RS24035
   MetaNetX MNXR104621

289. Succinate:aspartate antiporter (periplasm)
   L-Aspartate [periplasm] + Succinate [cytosol] -> L-Aspartate [cytosol] + Succinate [periplasm]
   Genes: E2348C_RS24035 or E2348C_RS23945 or E2348C_RS02740
   Rhea 29343, 29345; MetaNetX MNXR104611 Closed in the default model.

290. Tartrate/succinate antiporter (periplasm)
   Succinate [cytosol] + L-tartrate [periplasm] <-> Succinate [periplasm] + L-tartrate [cytosol]
   Genes: E2348C_RS18015
   Rhea 29259, 29260; MetaNetX MNXR104723

291. Succinate transport out via proton antiport (periplasm)
   H+ [periplasm] + Succinate [cytosol] -> H+ [cytosol] + Succinate [periplasm]
   MetaNetX MNXR104623

292. Succinate:malate antiporter (periplasm)
   L-Malate [periplasm] + Succinate [cytosol] -> L-Malate [cytosol] + Succinate [periplasm]
   Genes: E2348C_RS24035 or E2348C_RS23945 or E2348C_RS02740
   Rhea 29329, 29327; MetaNetX MNXR97456 Closed in the default model.

293. L-malate transport out via proton antiport (periplasm)
   H+ [periplasm] + L-Malate [cytosol] -> H+ [cytosol] + L-Malate [periplasm]
   MetaNetX MNXR101373

294. Malate transport via proton symport (2 H) (periplasm)
   2 H+ [periplasm] + L-Malate [periplasm] -> 2 H+ [cytosol] + L-Malate [cytosol]
   Genes: E2348C_RS20235
   Rhea 29341, 29340; MetaNetX MNXR101370

295. Malate transport via proton symport (3 H) (periplasm)
   3 H+ [periplasm] + L-Malate [periplasm] -> 3 H+ [cytosol] + L-Malate [cytosol]
   Genes: E2348C_RS23945 or E2348C_RS24035
   MetaNetX MNXR101371

296. Succinate:D-tartrate antiporter (periplasm)
   Succinate [cytosol] + D-tartrate [periplasm] -> Succinate [periplasm] + D-tartrate [cytosol]
   Genes: E2348C_RS23945
   Rhea 34763, 34764; MetaNetX MNXR104642 Closed in the default model.

297. L-cysteine export via facilitated transport
   L-Cysteine [cytosol] -> L-Cysteine [periplasm]
   Genes: E2348C_RS08860
   Rhea 29655, 29656; MetaNetX MNXR97029

298. L-cysteine uptake via ABC system (periplasm), EC 3.6.3.21
   ATP [cytosol] + L-Cysteine [periplasm] + H2O [cytosol] -> ADP [cytosol] + L-Cysteine [cytosol] + H+ [cytosol] + Phosphate [cytosol]
   Rhea 32798, 32796; MetaNetX MNXR97025

299. L-cysteine export via ABC system (cytoplasm to periplasm), EC 3.6.3.21
   ATP [cytosol] + L-Cysteine [cytosol] + H2O [cytosol] -> ADP [cytosol] + L-Cysteine [periplasm] + H+ [cytosol] + Phosphate [cytosol]
   Genes: E2348C_RS04695 and E2348C_RS04700
   Rhea 32796, 32797; MetaNetX MNXR97026

300. L-carnitine/D-carnitine antiporter (periplasm)
   D-Carnitine [cytosol] + L-Carnitine [periplasm] -> D-Carnitine [periplasm] + L-Carnitine [cytosol]
   Genes: E2348C_RS00215
   MetaNetX MNXR96909

301. D-carnitine transport via ABC system (periplasm)
   ATP [cytosol] + D-Carnitine [periplasm] + H2O [cytosol] -> ADP [cytosol] + D-Carnitine [cytosol] + H+ [cytosol] + Phosphate [cytosol]
   Genes: E2348C_RS15760 and E2348C_RS15765 and E2348C_RS15770
   MetaNetX MNXR96902

302. D-carnitine outward transport (H+ antiport)
   D-Carnitine [periplasm] + H+ [periplasm] <-> D-Carnitine [cytosol] + H+ [cytosol]
   Genes: E2348C_RS23880
   MetaNetX MNXR96903

303. Lysine/Cadaverine antiporter (periplasm)
   1,5-Diaminopentane [cytosol] + H+ [periplasm] + L-Lysine [periplasm] -> 1,5-Diaminopentane [periplasm] + H+ [cytosol] + L-Lysine [cytosol]
   Genes: cadB [E2348C_RS24000]
   MetaNetX MNXR96445

304. L-lysine transport out via proton antiport (cytoplasm to periplasm)
   H+ [periplasm] + L-Lysine [cytosol] -> H+ [cytosol] + L-Lysine [periplasm]
   Genes: E2348C_RS17005
   MetaNetX MNXR101267

305. L-lysine transport via ABC system (periplasm), EC 3.6.3.21
   ATP [cytosol] + H2O [cytosol] + L-Lysine [periplasm] -> ADP [cytosol] + H+ [cytosol] + L-Lysine [cytosol] + Phosphate [cytosol]
   Genes: E2348C_RS13125 and E2348C_RS13110 and E2348C_RS13105 and E2348C_RS13115
   Rhea 29887, 29888; MetaNetX MNXR101265

306. L-lysine transport in via proton symport (periplasm)
   H+ [periplasm] + L-Lysine [periplasm] -> H+ [cytosol] + L-Lysine [cytosol]
   Genes: E2348C_RS12330
   Rhea 28913, 28914; MetaNetX MNXR101266

307. Formate transport via proton symport (uptake only, periplasm)
   Formate [periplasm] + H+ [periplasm] -> Formate [cytosol] + H+ [cytosol]
   Genes: E2348C_RS04770
   MetaNetX MNXR99621

308. Formate transport via diffusion (cytoplasm to periplasm)
   Formate [cytosol] -> Formate [periplasm]
   Genes: E2348C_RS04770
   Rhea 29681, 29680; MetaNetX MNXR99620

309. Glutathione export via ABC system (cytoplasm to periplasm)
   ATP [cytosol] + Reduced glutathione [cytosol] + H2O [cytosol] -> ADP [cytosol] + Reduced glutathione [periplasm] + H+ [cytosol] + Phosphate [cytosol]
   Genes: E2348C_RS04695 and E2348C_RS04700
   Rhea 29788, 29791; MetaNetX MNXR100447

310. Reduced glutathione via ABC system (periplasm)
   ATP [cytosol] + Reduced glutathione [periplasm] + H2O [cytosol] -> ADP [cytosol] + Reduced glutathione [cytosol] + H+ [cytosol] + Phosphate [cytosol]
   Genes: E2348C_RS04180 and E2348C_RS04185 and E2348C_RS04190 and E2348C_RS04195
   Rhea 29788, 29787; MetaNetX MNXR100448

311. Lactose transport via proton symport (periplasm)
   H+ [periplasm] + Lactose [periplasm] <-> H+ [cytosol] + Lactose [cytosol]
   Genes: lacY [E2348C_RS01570]
   Rhea 28869, 28868; MetaNetX MNXR101025

312. Lactose transport via proton aniport (periplasm)
   H+ [periplasm] + Lactose [cytosol] -> H+ [cytosol] + Lactose [periplasm]
   Genes: E2348C_RS12400 or E2348C_RS08835
   Rhea 28864, 28866; MetaNetX MNXR101026

313. Spermidine transport via ABC system (periplasm), EC 3.6.3.31
   ATP [cytosol] + H2O [cytosol] + Spermidine [periplasm] -> ADP [cytosol] + H+ [cytosol] + Phosphate [cytosol] + Spermidine [cytosol]
   Genes: (E2348C_RS06740 and E2348C_RS06735 and E2348C_RS06475 and E2348C_RS06470) or (E2348C_RS08430 and E2348C_RS08435 and E2348C_RS08440 and E2348C_RS08445)
   Rhea 30000, 29999; MetaNetX MNXR104494

314. Spermidine transport out via proton antiport (periplasm)
   H+ [periplasm] + Spermidine [cytosol] -> H+ [cytosol] + Spermidine [periplasm]
   Genes: E2348C_RS09015 and E2348C_RS09020
   Rhea 28737, 28738; MetaNetX MNXR104497

315. L-threonine transport via ABC system (periplasm)
   ATP [cytosol] + H2O [cytosol] + L-Threonine [periplasm] -> ADP [cytosol] + H+ [cytosol] + Phosphate [cytosol] + L-Threonine [cytosol]
   Genes: livF [E2348C_RS19825] and E2348C_RS19830 and E2348C_RS19840 and E2348C_RS19860 and E2348C_RS19835
   MetaNetX MNXR104849

316. L-threonine reversible transport via proton symport (periplasm)
   H+ [periplasm] + L-Threonine [periplasm] <-> H+ [cytosol] + L-Threonine [cytosol]
   Genes: E2348C_RS18280
   Rhea 28886, 28885; MetaNetX MNXR104850

317. L-threonine efflux transport via proton antiport (periplasm)
   H+ [periplasm] + L-Threonine [cytosol] -> H+ [cytosol] + L-Threonine [periplasm]
   Genes: E2348C_RS04095 or E2348C_RS22125
   Rhea 28997, 28998; MetaNetX MNXR104851

318. L-threonine  via sodium symport (periplasm)
   Sodium [periplasm] + L-Threonine [periplasm] -> Sodium [cytosol] + L-Threonine [cytosol]
   Genes: E2348C_RS18155
   MetaNetX MNXR104842

319. D-arabinose transport via proton symport (periplasm)
   D Arabinose [periplasm] + H+ [periplasm] <-> D Arabinose [cytosol] + H+ [cytosol]
   Genes: E2348C_RS16690
   MetaNetX MNXR97148

320. D-arabinose transport via proton antiport (periplasm)
   D Arabinose [cytosol] + H+ [periplasm] -> D Arabinose [periplasm] + H+ [cytosol]
   Genes: E2348C_RS08835
   MetaNetX MNXR97149

Subsystem: Transport, Inner Membrane